HexR regulon
Salmonella typhimurium LT2, RegPrecise 3

Biological process: Central carbohydrate metabolism
Effector: 2-keto-3-deoxy-6-phosphogluconate
Regulator family: RpiR
Regulator locus tag: STM1887
Regulog: HexR - Enterobacteriales
Regulator type: Transcription factor
Regulation mode: repressor
Size: 4 genes in 4 operons
Method: comparative genomics reconstruction; positions are relative to the first gene's start codon

Regulated operons:
Operon zwf
  Site: GTGTAATAAAATTACAA at -62 (score 5.8)
  zwf (STM1886): Glucose-6-phosphate 1-dehydrogenase (EC 1.1.1.49)
Operon pckA
  Site: ACGTAACTTTCTTACAT at -258 (score 5.1)
  pckA (STM3500): Phosphoenolpyruvate carboxykinase [ATP] (EC 4.1.1.49)
Operon hexR
  Site: TTGTAATTTTATTACAC at -296 (score 5.8)
  hexR (STM1887): Central carbohydrate metabolism transcription regulator HexR, RpiR family
Operon ybfA
  Site: TTGTAACTAATTTACGC at -187 (score 4.8)
  ybfA (STM0708): Putative exported protein
